RHEA:73331: (2R,3S)-piscidate + (E)-feruloyl-CoA = cimicifugate E + CoA

Left side:
- (2R,3S)-piscidate: CHEBI:192789; formula C11H10O7, charge -2; SMILES O=C([O-])[C@@H](O)[C@](O)(Cc1ccc(O)cc1)C(=O)[O-]
- (E)-feruloyl-CoA [trans-feruloyl-CoA(4−)]: CHEBI:87305; formula C31H40N7O19P3S, charge -4; SMILES COc1cc(/C=C/C(=O)SCCNC(=O)CCNC(=O)[C@H](O)C(C)(C)COP(=O)([O-])OP(=O)([O-])OC[C@H]2O[C@@H](n3cnc4c(N)ncnc43)[C@H](O)[C@@H]2OP(=O)([O-])[O-])ccc1O
Right side:
- cimicifugate E: CHEBI:192793; formula C21H18O10, charge -2; SMILES COc1cc(/C=C/C(=O)O[C@H](C(=O)[O-])[C@](O)(Cc2ccc(O)cc2)C(=O)[O-])ccc1O
- CoA [coenzyme A(4−)]: CHEBI:57287; formula C21H32N7O16P3S, charge -4; SMILES CC(C)(COP(=O)([O-])OP(=O)([O-])OC[C@H]1O[C@@H](n2cnc3c(N)ncnc32)[C@H](O)[C@@H]1OP(=O)([O-])[O-])[C@@H](O)C(=O)NCCC(=O)NCCS
Reaction SMILES (left to right): O=C([O-])[C@@H](O)[C@](O)(CC1=CC=C(O)C=C1)C(=O)[O-].COC1=C(O)C=CC(/C=C/C(=O)SCCNC(=O)CCNC(=O)[C@H](O)C(C)(C)COP(=O)([O-])OP(=O)([O-])OC[C@H]2O[C@@H](N3C=NC4=C3N=CN=C4N)[C@H](O)[C@@H]2OP(=O)([O-])[O-])=C1>>COC1=C(O)C=CC(/C=C/C(=O)O[C@H](C(=O)[O-])[C@](O)(CC2=CC=C(O)C=C2)C(=O)[O-])=C1.CC(C)(COP(=O)([O-])OP(=O)([O-])OC[C@H]1O[C@@H](N2C=NC3=C2N=CN=C3N)[C@H](O)[C@@H]1OP(=O)([O-])[O-])[C@@H](O)C(=O)NCCC(=O)NCCS
Status: approved, chemically balanced.

Enzymes curated in Swiss-Prot (1 proteins, 1 organisms):
- Actaea racemosa (Black cohosh) (Cimicifuga racemosa): HCT1, Hydroxycinnamoyl-CoA:piscidic acid hydroxycinnamoyltransferase (D4NUX0; experimental; PMID:31069522)

Literature: PMID:31069522
